MED21: innate immunity interactions
Curated in InnateDB. Organism: Homo sapiens.

- MED21 directly interacts with THRB (direct interaction). pull down, PMID 15249124